carnosine synthase
Rhea reaction RHEA:19297

Enzyme classification: EC 6.3.2.11, carnosine synthase
Equation: beta-alanine + L-histidine + ATP = carnosine + ADP + phosphate + H(+)
Left side:
- beta-alanine [β-alanine zwitterion]: CHEBI:57966; formula C3H7NO2, charge 0; SMILES [NH3+]CCC(=O)[O-]
- L-histidine [L-histidine zwitterion]: CHEBI:57595; formula C6H9N3O2, charge 0; SMILES [NH3+][C@@H](Cc1c[nH]cn1)C(=O)[O-]
- ATP [ATP(4−)]: CHEBI:30616; formula C10H12N5O13P3, charge -4; SMILES Nc1ncnc2c1ncn2[C@@H]1O[C@H](COP(=O)([O-])OP(=O)([O-])OP(=O)([O-])[O-])[C@@H](O)[C@H]1O
Right side:
- carnosine [carnosine zwitterion]: CHEBI:57485; formula C9H14N4O3, charge 0; SMILES [NH3+]CCC(=O)N[C@@H](Cc1c[nH]cn1)C(=O)[O-]
- ADP [ADP(3−)]: CHEBI:456216; formula C10H12N5O10P2, charge -3; SMILES Nc1ncnc2c1ncn2[C@@H]1O[C@H](COP(=O)([O-])OP(=O)([O-])[O-])[C@@H](O)[C@H]1O
- phosphate [hydrogenphosphate]: CHEBI:43474; formula HO4P, charge -2; SMILES O=P([O-])([O-])O
- H(+) [hydron]: CHEBI:15378; formula H, charge 1; SMILES [H+]
Reaction SMILES (left to right): [NH3+]CCC(=O)[O-].[NH3+][C@@H](CC1=CNC=N1)C(=O)[O-].NC1=NC=NC2=C1N=CN2[C@@H]1O[C@H](COP(=O)([O-])OP(=O)([O-])OP(=O)([O-])[O-])[C@@H](O)[C@H]1O>>[NH3+]CCC(=O)N[C@@H](CC1=CNC=N1)C(=O)[O-].NC1=NC=NC2=C1N=CN2[C@@H]1O[C@H](COP(=O)([O-])OP(=O)([O-])[O-])[C@@H](O)[C@H]1O.O=P([O-])([O-])O.[H+]
Status: approved, chemically balanced.
Gene Ontology function: GO:0047730 carnosine synthase activity
Cross-references: MetaCyc CARNOSINE-SYNTHASE-RXN; Reactome R-HSA-6786245.3; KEGG R01164

Enzymes curated in Swiss-Prot (3 proteins, 3 organisms):
- Gallus gallus (Chicken): CARNS1, Carnosine synthase 1 (D3KCC4; physiological direction left-to-right; experimental; PMID:20097752)
- Homo sapiens (Human): CARNS1, Carnosine synthase 1 (A5YM72; physiological direction left-to-right; experimental; PMID:20097752)
- Mus musculus (Mouse): Carns1, Carnosine synthase 1 (Q6ZPS2; physiological direction left-to-right; experimental; PMID:20097752)

Literature: PMID:29484990, PMID:20097752
